Possible mechanism underlying KCTD1-enhanced HCC progression
Exosomes delivering miR-129-5p combined with sorafenib ameliorate hepatocellular carcinoma progression via the KCTD1/HIF-1α/VEGF pathway. Xinyu Zhu, et al. Cell Oncol (Dordr). 2025 Apr 14;48(3). PMC12119701, F8

Schematic representation of the possible mechanism underlying KCTD1-enhanced HCC progression. KCTD1 interacts with HIF-1α/β in the nucleus, binds with the promoter of the VEGF gene, and activates VEGF expression, subsequently binding with VEGFR2 on the HCC cell surface and promoting the VEGF caspase signal pathway. On the one hand, miR-129-5p binds with 3′UTR of the KCTD1 gene, suppresses KCTD1 protein level, and exosomes delivering miR-129-5p reverse its tumor-promoting role of KCTD1. On the other hand, sorafenib and KCTD1 knockdown synergistically inhibit HCC progression. HIF-1β designates as ARNT

Possible Homo sapiens genes, matched automatically to the figure's text: MTOR, KCTD1, NDUFA13
